Kinetic measurements of one enzymatic reaction
Aspergillus fumigatus: With oxygen as acceptor (EC 1.5.3), fsqB (Q4WD43). Source: Oxidative cyclization of N-methyl-dopa by a fungal flavoenzyme of the amine oxidase family (PMID 30194285).
  - forward direction; cofactor FAD; recombinant; 25 °C; kcat 3.9 ± 0.2 s^-1, kcat/Km(N-Methyl-L-tyrosine) 1910 ± 20 M^-1 s^-1, concentration(N-Methyl-L-tyrosine) 0 to 0.005 M, concentration(unknown compound) 1e-05 M, Km(N-Methyl-L-tyrosine) 0.0021 ± 0.0002 M

Reaction: O2 + N-Methyl-L-tyrosine <-> H2O + L-Tyrosine + Formaldehyde (SABIO-RK)